A KEGG ortholog group

[Pathways]
Autophagy - animal (map04140)
Longevity regulating pathway (map04211)
Alzheimer disease (map05010)
Amyotrophic lateral sclerosis (map05014)
Huntington disease (map05016)
Spinocerebellar ataxia (map05017)
Pathways of neurodegeneration - multiple diseases (map05022)

[Diseases]
Breast cancer (H00031)

[Functional classification]
KEGG Orthology (KO) > Brite Hierarchies > Protein families: metabolism > Protein phosphatases and associated proteins
KEGG Orthology (KO) > Brite Hierarchies > Protein families: genetic information processing > Membrane trafficking
KEGG Orthology (KO) > Brite Hierarchies > Protein families: genetic information processing > Mitochondrial biogenesis
Protein phosphatases and associated proteins > Protein serine/threonine phosphatases > Phosphoprotein phosphatases (PPPs) > Protein phosphatase-1 > PP1-interacting proteins (PIPs)
Membrane trafficking > Autophagy > Autophagosome formation proteins > ULK complex
Mitochondrial biogenesis > Mitochondrial quality control factors > Mitophagy factors > Parkin-independent mechanism factors

Name of this ortholog: RB1-inducible coiled-coil protein 1
KEGG ortholog K17589
Symbol: RB1CC1

[Genes in model organisms]
Homo sapiens (human): RB1CC1
Mus musculus (house mouse): Rb1cc1
Drosophila melanogaster (fruit fly): Atg17
Caenorhabditis elegans (nematode): epg-7
Rattus norvegicus (rat): Rb1cc1
Danio rerio (zebrafish): rb1cc1

[References]
Abbi S et al. Regulation of focal adhesion kinase by a novel protein inhibitor FIP200. Mol Biol Cell 13:3178-91 (2002) doi:10.1091/mbc.E02-05-0295
Hosokawa N et al. Nutrient-dependent mTORC1 association with the ULK1-Atg13-FIP200 complex required for autophagy. Mol Biol Cell 20:1981-91 (2009) doi:10.1091/mbc.E08-12-1248
Chano T et al. Identification of RB1CC1, a novel human gene that can induce RB1 in various human cells. Oncogene 21:1295-8 (2002) doi:10.1038/sj.onc.1205178
